Reaction: (E)-coumaryl acetate + NADPH = acetate + NADP(+) + (E)-anol
Mass and charge balanced.
Compounds:
- (E)-coumaryl acetate (MNXM11160; chebi:73346), C11H12O3, charge 0, SMILES CC(=O)OC/C=C/C1=CC=C(O)C=C1
- NADPH (MNXM738702; chebi:57783), C21H26N7O17P3, charge -4, SMILES NC(=O)C1=CN([C@@H]2O[C@H](COP(=O)([O-])OP(=O)([O-])OC[C@H]3O[C@@H](N4C=NC5=C4N=CN=C5N)[C@H](OP(=O)([O-])[O-])[C@@H]3O)[C@@H](O)[C@H]2O)C=CC1
- acetate (MNXM26; chebi:30089), C2H3O2, charge -1, SMILES CC(=O)[O-]
- NADP(+) (MNXM5; chebi:58349), C21H25N7O17P3, charge -3, SMILES NC(=O)C1=CC=C[N+]([C@@H]2O[C@H](COP(=O)([O-])OP(=O)([O-])OC[C@H]3O[C@@H](N4C=NC5=C4N=CN=C5N)[C@H](OP(=O)([O-])[O-])[C@@H]3O)[C@@H](O)[C@H]2O)=C1
- (E)-anol (MNXM8303; chebi:73343), C9H10O, charge 0, SMILES C/C=C/C1=CC=C(O)C=C1

The same reaction in each source database:
- KEGG: Coumaryl acetate + NADPH + H+ <=> Isochavicol + Acetate + NADP+
- MetaCyc: trans-anol + acetate + NADP+ <= coumaryl acetate + NADPH
- Rhea: (E)-anol + acetate + NADP(+) = (E)-coumaryl acetate + NADPH
- ModelSEED: NADP + Acetate + anol = NADPH + coumaryl acetate

Names: isochavicol:NADP+ oxidoreductase; anol synthase; RXN-11264.c; isoeugenol synthase
EC numbers: 1.1.1; 1.1.1.-; 1.1.1.319 (isoeugenol synthase)
Source identifiers: KEGG R10289, MetaCyc RXN-11264, Rhea 36243, ModelSEED rxn21589
MetaNetX MNXR113646
